TEN1-CDK3 (Homo sapiens): relations recorded in Comparative Toxicogenomics Database

TEN1-CDK3 is affected by acrylamide [PMID 32763439]; aristolochic acid A [PMID 33212167]; cisplatin [PMID 27392435]; valproic acid [PMID 26272509].